Organism: Albidiferax ferrireducens (strain ATCC BAA-621 / DSM 15236 / T118) (Rhodoferax ferrireducens)

Sub-pathway: lipid IV(A) from (3R)-3-hydroxytetradecanoyl-[acyl-carrier-protein] and UDP-N-acetyl-alpha-D-glucosamine
Step 1 of 6: Acyl-[acyl-carrier-protein]--UDP-N-acetylglucosamine O-acyltransferase, gene lpxA (Rfer_2000), UniProt Q21WX8, EC 2.3.1.129
  a (3R)-hydroxyacyl-[ACP] + UDP-N-acetyl-alpha-D-glucosamine = a UDP-3-O-[(3R)-3-hydroxyacyl]-N-acetyl-alpha-D-glucosamine + holo-[ACP] [RHEA:67812]
  Location: Cytoplasm
  Function: Involved in the biosynthesis of lipid A, a phosphorylated glycolipid that anchors the lipopolysaccharide to the outer membrane of the cell.
  Evidence for the pathway: by sequence model
Step 2 of 6: UDP-3-O-acyl-N-acetylglucosamine deacetylase, gene lpxC (Rfer_3414), UniProt Q21SY0, EC 3.5.1.108
  a UDP-3-O-[(3R)-3-hydroxyacyl]-N-acetyl-alpha-D-glucosamine + H2O = a UDP-3-O-[(3R)-3-hydroxyacyl]-alpha-D-glucosamine + acetate [RHEA:67816]
  Cofactors: Zn(2+)
  Evidence for the pathway: by sequence model
Step 6 of 6: Tetraacyldisaccharide 4'-kinase, gene lpxK (Rfer_3155), UniProt Q21TN9, EC 2.7.1.130
  a lipid A disaccharide + ATP = a lipid IVA + ADP + H(+) [RHEA:67840]
  Evidence for the pathway: by sequence model

Pathway: lipid IV(A) biosynthesis (glycolipid biosynthesis) in Albidiferax ferrireducens (strain ATCC BAA-621 / DSM 15236 / T118) (Rhodoferax ferrireducens).
